Organism: Homo sapiens

Regulation collected from pathway and interaction resources:
- TRIM44 (Tripartite motif-containing protein 44) inhibits [this gene product] [HINT, Lit-BM-17, Wang; PMID 19358823, 33961781]
- BIRC6+RPS27A complex activates [this gene product] [SIGNOR; PMID 34199813]
- BIRC6+UBA52 complex activates [this gene product] [SIGNOR; PMID 34199813]
- BIRC6+UBB complex activates [this gene product] [SIGNOR; PMID 34199813]
- BIRC6+UBC complex activates [this gene product] [SIGNOR; PMID 34199813]
- RPS27A+UBE2A complex activates [this gene product] [SIGNOR; PMID 34199813]
- RPS27A+UBE2B complex activates [this gene product] [SIGNOR; PMID 34199813]
- RPS27A+UBE2C complex activates [this gene product] [SIGNOR; PMID 34199813]
- RPS27A+UBE2D1 complex activates [this gene product] [SIGNOR; PMID 34199813]
- RPS27A+UBE2D2 complex activates [this gene product] [SIGNOR; PMID 34199813]
- RPS27A+UBE2D3 complex activates [this gene product] [SIGNOR; PMID 34199813]
- RPS27A+UBE2D4 complex activates [this gene product] [SIGNOR; PMID 34199813]
- RPS27A+UBE2E1 complex activates [this gene product] [SIGNOR; PMID 34199813]
- RPS27A+UBE2E2 complex activates [this gene product] [SIGNOR; PMID 34199813]
- RPS27A+UBE2E3 complex activates [this gene product] [SIGNOR; PMID 34199813]
- RPS27A+UBE2G1 complex activates [this gene product] [SIGNOR; PMID 34199813]
- RPS27A+UBE2G2 complex activates [this gene product] [SIGNOR; PMID 34199813]
- RPS27A+UBE2H complex activates [this gene product] [SIGNOR; PMID 34199813]
- RPS27A+UBE2I complex activates [this gene product] [SIGNOR; PMID 34199813]
- RPS27A+UBE2J1 complex activates [this gene product] [SIGNOR; PMID 34199813]
- RPS27A+UBE2J2 complex activates [this gene product] [SIGNOR; PMID 34199813]
- RPS27A+UBE2K complex activates [this gene product] [SIGNOR; PMID 34199813]
- RPS27A+UBE2L3 complex activates [this gene product] [SIGNOR; PMID 34199813]
- RPS27A+UBE2L5 complex activates [this gene product] [SIGNOR; PMID 34199813]
- RPS27A+UBE2L6 complex activates [this gene product] [SIGNOR; PMID 34199813]
- RPS27A+UBE2M complex activates [this gene product] [SIGNOR; PMID 34199813]
- RPS27A+UBE2N complex activates [this gene product] [SIGNOR; PMID 34199813]
- RPS27A+UBE2NL complex activates [this gene product] [SIGNOR; PMID 34199813]
- RPS27A+UBE2Q1 complex activates [this gene product] [SIGNOR; PMID 34199813]
- RPS27A+UBE2Q2 complex activates [this gene product] [SIGNOR; PMID 34199813]
- RPS27A+UBE2R2 complex activates [this gene product] [SIGNOR; PMID 34199813]
- RPS27A+UBE2S complex activates [this gene product] [SIGNOR; PMID 34199813]
- RPS27A+UBE2T complex activates [this gene product] [SIGNOR; PMID 34199813]
- RPS27A+UBE2U complex activates [this gene product] [SIGNOR; PMID 34199813]
- RPS27A+UBE2V1 complex activates [this gene product] [SIGNOR; PMID 34199813]
- RPS27A+UBE2V2 complex activates [this gene product] [SIGNOR; PMID 34199813]
- RPS27A+UBE2W complex activates [this gene product] [SIGNOR; PMID 34199813]
- RPS27A+UBE2Z complex activates [this gene product] [SIGNOR; PMID 34199813]
- UBA52+UBE2A complex activates [this gene product] [SIGNOR; PMID 34199813]
- UBA52+UBE2B complex activates [this gene product] [SIGNOR; PMID 34199813]
- UBA52+UBE2C complex activates [this gene product] [SIGNOR; PMID 34199813]
- UBA52+UBE2D1 complex activates [this gene product] [SIGNOR; PMID 34199813]
- UBA52+UBE2D2 complex activates [this gene product] [SIGNOR; PMID 34199813]
- UBA52+UBE2D3 complex activates [this gene product] [SIGNOR; PMID 34199813]
- UBA52+UBE2D4 complex activates [this gene product] [SIGNOR; PMID 34199813]
- UBA52+UBE2E1 complex activates [this gene product] [SIGNOR; PMID 34199813]
- UBA52+UBE2E2 complex activates [this gene product] [SIGNOR; PMID 34199813]
- UBA52+UBE2E3 complex activates [this gene product] [SIGNOR; PMID 34199813]
- UBA52+UBE2G1 complex activates [this gene product] [SIGNOR; PMID 34199813]
- UBA52+UBE2G2 complex activates [this gene product] [SIGNOR; PMID 34199813]
- UBA52+UBE2H complex activates [this gene product] [SIGNOR; PMID 34199813]
- UBA52+UBE2I complex activates [this gene product] [SIGNOR; PMID 34199813]
- UBA52+UBE2J1 complex activates [this gene product] [SIGNOR; PMID 34199813]
- UBA52+UBE2J2 complex activates [this gene product] [SIGNOR; PMID 34199813]
- UBA52+UBE2K complex activates [this gene product] [SIGNOR; PMID 34199813]
- UBA52+UBE2L3 complex activates [this gene product] [SIGNOR; PMID 34199813]
- UBA52+UBE2L5 complex activates [this gene product] [SIGNOR; PMID 34199813]
- UBA52+UBE2L6 complex activates [this gene product] [SIGNOR; PMID 34199813]
- UBA52+UBE2M complex activates [this gene product] [SIGNOR; PMID 34199813]
- UBA52+UBE2N complex activates [this gene product] [SIGNOR; PMID 34199813]
- UBA52+UBE2NL complex activates [this gene product] [SIGNOR; PMID 34199813]
- UBA52+UBE2Q1 complex activates [this gene product] [SIGNOR; PMID 34199813]
- UBA52+UBE2Q2 complex activates [this gene product] [SIGNOR; PMID 34199813]
- UBA52+UBE2R2 complex activates [this gene product] [SIGNOR; PMID 34199813]
- UBA52+UBE2S complex activates [this gene product] [SIGNOR; PMID 34199813]
- UBA52+UBE2T complex activates [this gene product] [SIGNOR; PMID 34199813]
- UBA52+UBE2U complex activates [this gene product] [SIGNOR; PMID 34199813]
- UBA52+UBE2V1 complex activates [this gene product] [SIGNOR; PMID 34199813]
- UBA52+UBE2V2 complex activates [this gene product] [SIGNOR; PMID 34199813]
- UBA52+UBE2W complex activates [this gene product] [SIGNOR; PMID 34199813]
- UBA52+UBE2Z complex activates [this gene product] [SIGNOR; PMID 34199813]
- UBB+UBE2A complex activates [this gene product] [SIGNOR; PMID 34199813]
- UBB+UBE2B complex activates [this gene product] [SIGNOR; PMID 34199813]
- UBB+UBE2C complex activates [this gene product] [SIGNOR; PMID 34199813]
- UBB+UBE2D1 complex activates [this gene product] [SIGNOR; PMID 34199813]
- UBB+UBE2D2 complex activates [this gene product] [SIGNOR; PMID 34199813]
- UBB+UBE2D3 complex activates [this gene product] [SIGNOR; PMID 34199813]
- UBB+UBE2D4 complex activates [this gene product] [SIGNOR; PMID 34199813]
- UBB+UBE2E1 complex activates [this gene product] [SIGNOR; PMID 34199813]
- UBB+UBE2E2 complex activates [this gene product] [SIGNOR; PMID 34199813]
- UBB+UBE2E3 complex activates [this gene product] [SIGNOR; PMID 34199813]
- UBB+UBE2G1 complex activates [this gene product] [SIGNOR; PMID 34199813]
- UBB+UBE2G2 complex activates [this gene product] [SIGNOR; PMID 34199813]
- UBB+UBE2H complex activates [this gene product] [SIGNOR; PMID 34199813]
- UBB+UBE2I complex activates [this gene product] [SIGNOR; PMID 34199813]
- UBB+UBE2J1 complex activates [this gene product] [SIGNOR; PMID 34199813]
- UBB+UBE2J2 complex activates [this gene product] [SIGNOR; PMID 34199813]
- UBB+UBE2K complex activates [this gene product] [SIGNOR; PMID 34199813]
- UBB+UBE2L3 complex activates [this gene product] [SIGNOR; PMID 34199813]
- UBB+UBE2L5 complex activates [this gene product] [SIGNOR; PMID 34199813]
- UBB+UBE2L6 complex activates [this gene product] [SIGNOR; PMID 34199813]
- UBB+UBE2M complex activates [this gene product] [SIGNOR; PMID 34199813]
- UBB+UBE2N complex activates [this gene product] [SIGNOR; PMID 34199813]
- UBB+UBE2NL complex activates [this gene product] [SIGNOR; PMID 34199813]
- UBB+UBE2Q1 complex activates [this gene product] [SIGNOR; PMID 34199813]
- UBB+UBE2Q2 complex activates [this gene product] [SIGNOR; PMID 34199813]
- UBB+UBE2R2 complex activates [this gene product] [SIGNOR; PMID 34199813]
- UBB+UBE2S complex activates [this gene product] [SIGNOR; PMID 34199813]
- UBB+UBE2T complex activates [this gene product] [SIGNOR; PMID 34199813]
- UBB+UBE2U complex activates [this gene product] [SIGNOR; PMID 34199813]
- UBB+UBE2V1 complex activates [this gene product] [SIGNOR; PMID 34199813]
- UBB+UBE2V2 complex activates [this gene product] [SIGNOR; PMID 34199813]
- UBB+UBE2W complex activates [this gene product] [SIGNOR; PMID 34199813]
- UBB+UBE2Z complex activates [this gene product] [SIGNOR; PMID 34199813]
- UBC+UBE2A complex activates [this gene product] [SIGNOR; PMID 34199813]
- UBC+UBE2B complex activates [this gene product] [SIGNOR; PMID 34199813]
- UBC+UBE2C complex activates [this gene product] [SIGNOR; PMID 34199813]
- UBC+UBE2D1 complex activates [this gene product] [SIGNOR; PMID 34199813]
- UBC+UBE2D2 complex activates [this gene product] [SIGNOR; PMID 34199813]
- UBC+UBE2D3 complex activates [this gene product] [SIGNOR; PMID 34199813]
- UBC+UBE2D4 complex activates [this gene product] [SIGNOR; PMID 34199813]
- UBC+UBE2E1 complex activates [this gene product] [SIGNOR; PMID 34199813]
- UBC+UBE2E2 complex activates [this gene product] [SIGNOR; PMID 34199813]
- UBC+UBE2E3 complex activates [this gene product] [SIGNOR; PMID 34199813]
- UBC+UBE2G1 complex activates [this gene product] [SIGNOR; PMID 34199813]
- UBC+UBE2G2 complex activates [this gene product] [SIGNOR; PMID 34199813]
- UBC+UBE2H complex activates [this gene product] [SIGNOR; PMID 34199813]
- UBC+UBE2I complex activates [this gene product] [SIGNOR; PMID 34199813]
- UBC+UBE2J1 complex activates [this gene product] [SIGNOR; PMID 34199813]
- UBC+UBE2J2 complex activates [this gene product] [SIGNOR; PMID 34199813]
- UBC+UBE2K complex activates [this gene product] [SIGNOR; PMID 34199813]
- UBC+UBE2L3 complex activates [this gene product] [SIGNOR; PMID 34199813]
- UBC+UBE2L5 complex activates [this gene product] [SIGNOR; PMID 34199813]
- UBC+UBE2L6 complex activates [this gene product] [SIGNOR; PMID 34199813]
- UBC+UBE2M complex activates [this gene product] [SIGNOR; PMID 34199813]
- UBC+UBE2N complex activates [this gene product] [SIGNOR; PMID 34199813]
- UBC+UBE2NL complex activates [this gene product] [SIGNOR; PMID 34199813]
- UBC+UBE2Q1 complex activates [this gene product] [SIGNOR; PMID 34199813]
- UBC+UBE2Q2 complex activates [this gene product] [SIGNOR; PMID 34199813]
- UBC+UBE2R2 complex activates [this gene product] [SIGNOR; PMID 34199813]
- UBC+UBE2S complex activates [this gene product] [SIGNOR; PMID 34199813]
- UBC+UBE2T complex activates [this gene product] [SIGNOR; PMID 34199813]
- UBC+UBE2U complex activates [this gene product] [SIGNOR; PMID 34199813]
- UBC+UBE2V1 complex activates [this gene product] [SIGNOR; PMID 34199813]
- UBC+UBE2V2 complex activates [this gene product] [SIGNOR; PMID 34199813]
- UBC+UBE2W complex activates [this gene product] [SIGNOR; PMID 34199813]
- UBC+UBE2Z complex activates [this gene product] [SIGNOR; PMID 34199813]
- E2F4 (Transcription factor E2F4) regulates transcription of [this gene product] [HTRIdb; PMID 17531812]
- Binding partners, no direction known: HGS [HINT, HuRI, IntAct; PMID 26871637, 32296183]; TRIM39 [HPRD, IntAct, Lit-BM-17, SPIKE; PMID 16189514, 22493164, 25416956, 29892012, 31515488]; TRIM41 [HuRI, IntAct; PMID 22493164, 32296183]; UBE2D1 [HINT, Lit-BM-17, SPIKE; PMID 21143188, 19549727, 22493164]; UBE2D2 [HINT, Lit-BM-17, SPIKE; PMID 21143188, 19549727, 22493164]; UBE2D3 [HINT, Lit-BM-17, SPIKE; PMID 21143188, 19549727]

Intercellular roles and location: intracellular

Target: TRIM17
Identifier: Q9Y577
Protein name: E3 ubiquitin-protein ligase TRIM17